Candidate Homo sapiens genes, from OCR of the figure and alias matching: PIN1, RBX1, CUL1

Caption: Molecular components of nitrate signaling networks and their involvement in root development. There is a transport-mediated “reflux” of auxin from the lateral root cap through the epidermis to the basal meristem and then back toward the root tip (). (A) Nitrate is reduced to nitrite by root nitrate reductase (NR). NO biosynthesis, mediated by NIA/NR- and AtNOA1 (Nitric Oxide-Associated1), is active and responsible for most of the NO production in Arabidopsis (). NO inhibits IAA oxidase, so reducing auxin degradation (). However, increased NO levels have an interfering effect on acropetal auxin transport through PIN1 auxin efflux carrier, which shows a good correlation with a reduction in auxin response (; ). NO also has a positive effect on auxin signaling by S-nitrosylation of the auxin receptor F-box protein TIR1 (). ABI4, probably controls PIN1 repression through ABI3 on lateral root development (). The group VII ERF transcription factors are degradated through the N-end rule pathway and are related to NO sensing, regulating the expression of ABI5 (). (B) Under low nitrate conditions, because of reduced NO levels, the auxin that is generated in the root n contributes to keep the gradients and maxima that are required to enhance root development (; ; ). GLR1.1 is a molecular player and could regulate ABA biosynthesis and signaling to control root growth. Arrows and bars mean positive and negative effects, respectively.
Paper: Control of Seed Germination and Plant Development by Carbon and Nitrogen Availability. Daniel Osuna, et al. Front Plant Sci. 2015;6:1023. PMC4649081, F2
Pathway figure: Molecular components of nitrate signaling networks and their involvement in root development
